# phenylacetaldehyde dehydrogenase (NAD/NADP-dependent betaine aldehyde dehydrogenase, betB, UniProt Q02DY9)

Organism: Pseudomonas aeruginosa UCBPP-PA14
EC: 1.2.1.8
Copies in the complex: 2

## Function
Involved in the biosynthesis of the osmoprotectant glycine betaine. Catalyzes the reversible oxidation of betaine aldehyde to the corresponding acid.